S-glutathionyl-thiarsahydroxy-[arsenate reductase] (cpd45356) in ModelSEED biochemistry

formula C13H19AsN4O9R2S2, charge -2; SMILES *N[C@@H](CS[As](=O)([O-])SC[C@H](NC(=O)CC[C@H]([NH3+])C(=O)[O-])C(=O)NCC(=O)[O-])C(*)=O

MetaCyc Thiarsahydroxy-SG-ArsC

Formed in:
- GSH + thiarsahydroxy-[arsenate reductase] <=> H2O + S-glutathionyl-thiarsahydroxy-[arsenate reductase] (rxn60636)
Consumed in:
- H+ + Red-Glutaredoxins + S-glutathionyl-thiarsahydroxy-[arsenate reductase] <=> H2O + S-arsorososulfanethiol-[arsenate reductase] + a [glutaredoxin]-glutathione disulfide (rxn58205)